dihydroresveratrol
Bos taurus, Comparative Toxicogenomics Database, MeSH C544754

Dihydroresveratrol results in decreased activity of protein:
- POLA1 (PMID 11316812)
